Organism: Clavibacter sepedonicus (Clavibacter michiganensis subsp. sepedonicus)

Sub-pathway: AMP from ADP
Step 1 of 1: Adenylate kinase, gene adk (CMS0303), UniProt B0RB59, EC 2.7.4.3
  AMP + ATP = 2 ADP [RHEA:12973]
  Location: Cytoplasm
  Evidence for the pathway: by sequence model

Sub-pathway: AMP from adenine
Step 1 of 1: Adenine phosphoribosyltransferase, gene apt (CMS1178), UniProt B0RGV9, EC 2.4.2.7
  AMP + diphosphate = 5-phospho-alpha-D-ribose 1-diphosphate + adenine [RHEA:16609]
  Location: Cytoplasm
  Evidence for the pathway: by sequence model

Pathway: AMP biosynthesis via salvage pathway (purine metabolism) in Clavibacter sepedonicus (Clavibacter michiganensis subsp. sepedonicus).
